N-formylmaleamic acid amidohydrolase
KEGG reaction R09126

## Equation
N-Formylmaleamic acid + H2O <=> Maleamate + Formate

## Compounds
  H2O (C00001, H2O)
  Formate (C00058, CH2O2)
  Maleamate (C01596, C4H5NO3)
  N-Formylmaleamic acid (C18232, C5H5NO4)

## Substrate-product pairs
  Formate / N-Formylmaleamic acid (RC00323)
  Maleamate / N-Formylmaleamic acid (RC02431)

## Pathways
  Nicotinate and nicotinamide metabolism (map00760)
  Metabolic pathways (map01100)
  Microbial metabolism in diverse environments (map01120)

## Modules
  Nicotinate degradation, nicotinate => fumarate (M00622)

## Enzymes
  N-formylmaleamate deformylase (EC 3.5.1.106)

## Orthologs
  N-formylmaleamate deformylase (nicD, K15357)

## Cross-references
  RHEA: 30846
